# p300/CBP-PCAF-MyoD complex

Organism: Homo sapiens

## Subunits
Myoblast determination protein 1 (MYOD1, UniProt P15172). Acts as a transcriptional activator that promotes transcription of muscle-specific target genes and plays a role in muscle differentiation. Together with MYF5 and MYOG, co-occupies muscle-specific gene promoter core region during myogenesis. Induces fibroblasts to differentiate into myoblasts. Interacts with and is inhibited by the twist protein. This interaction probably involves the basic domains of both proteins (By similarity).
Histone acetyltransferase KAT2B (KAT2B, UniProt Q92831), EC 2.3.1.48. Functions as a histone acetyltransferase (HAT) to promote transcriptional activation. Has significant histone acetyltransferase activity with core histones (H3 and H4), and also with nucleosome core particles. Inhibits cell-cycle progression and counteracts the mitogenic activity of the adenoviral oncoprotein E1A. In case of HIV-1 infection, it is recruited by the viral protein Tat. Regulates Tat's transactivating activity and may help inducing chromatin remodeling of proviral genes.